Drug: Fosbretabulin disodium (USAN)
KEGG drug D09346

## Properties
Formula: C18H19O8P. 2Na
Exact mass: 440.0613
Mol weight: 440.29

## Efficacy
Antineoplastic

## Comment
tubulin depolymerizing agent
Combretastatin A-4 derivative
Treatment of cancer and ocular vascular proliferative disorders
Chemical structure group: DG01415

## Cross-references
PubChem: 96026026
LigandBox: D09346
